# fumiquinazoline A synthase
KEGG ortholog K23667
Symbol: FMQC
EC: 6.3.2.-

[Reactions catalysed]
* Fumiquinazoline F-indoline-2',3'-diol + L-Alanine + ATP <=> Fumiquinazoline A + AMP + Diphosphate + H2O (R12419)

[Pathways]
* Biosynthesis of various other secondary metabolites (map00997)
* Metabolic pathways (map01100)
* Biosynthesis of secondary metabolites (map01110)

[Modules]
* Fumiquinazoline biosynthesis, tryptophan + alanine + anthranilate => fumiquinazoline (M00901)

[Cross-references]
* COG: COG1020

[References]
* Ames BD et al. Enzymatic processing of fumiquinazoline F: a tandem oxidative-acylation strategy for the generation of multicyclic scaffolds in fungal indole alkaloid biosynthesis. Biochemistry 49:8564-76 (2010) doi:10.1021/bi1012029
* Lim FY et al. Co-ordination between BrlA regulation and secretion of the oxidoreductase FmqD directs selective accumulation of fumiquinazoline C to conidial tissues in Aspergillus fumigatus. Cell Microbiol 16:1267-83 (2014) doi:10.1111/cmi.12284
